Ions
Danio rerio, Comparative Toxicogenomics Database, MeSH D007477

Interactions in context:
- [Water co-treated with Ions deficiency] results in increased expression of CA2 mRNA (PMID 17299134)
- [Water co-treated with Ions deficiency] results in increased expression of CAHZ mRNA (PMID 17299134)
- [Water co-treated with Ions deficiency] results in increased expression of SLC31A1 mRNA (PMID 17299134)
- [Water co-treated with Ions deficiency] results in increased expression of SLC9A2 mRNA (PMID 17299134)
- [Water co-treated with Ions deficiency] results in increased expression of TRPV6 mRNA (PMID 17299134)
- [Water co-treated with Ions deficiency] results in increased expression of TRPV6 protein (PMID 17299134)
